EEF1D (Homo sapiens): relations recorded in Comparative Toxicogenomics Database
Gene-to-gene relations here were derived automatically, often by joining two papers through a shared chemical. They need not mean that one gene acts on the other.

EEF1D has its state changed by ABCB1 [PMID 25728017, 28903495]; ABCC1 [PMID 12018890, 23052202, 26598702]; ALAD [PMID 16341691, 19515364, 20510440, 28903495, 30025905, 30081045]; ALDH2 [PMID 28212632, 28903495]; AQP9 [PMID 15336539, 16968895, 19100828, 23563754, 25953102, 26598702]; BACH1 [PMID 28903495, 36096218]; CSF3 [PMID 22940758, 26598702]; GCLM [PMID 25728017, 28903495]; GSTT1 [PMID 25728017, 28903495]; HECTD4 [PMID 28212632, 28903495]; MT2A [PMID 22005883, 28903495]; MYL2 [PMID 28212632, 28903495]; OGA; SLC11A2 [PMID 25483413, 28903495]; SLC2A1 [PMID 17064664, 26598702]; SLC4A7 [PMID 17687451, 28903495]; STIM1 [PMID 24953315, 28903495]; TRPC1 [PMID 24953315, 28903495]; VDR [PMID 19515364, 20692022, 23433214, 28903495].
EEF1D is affected by 4,4'-sulfonyldiphenol [PMID 31601247]; Arsenic Trioxide [PMID 15894607, 25419056, 26598702]; FR900359 [PMID 37730182]; Selenium [PMID 19244175]; Vitamin E [PMID 19244175]; acrolein [PMID 32699268, 32845096]; aflatoxin B1 [PMID 30157460]; all-trans-retinoic acid [PMID 15894607]; alpha-pinene [PMID 32699268]; aristolochic acid A [PMID 33212167]; benzo[a]pyrene [PMID 20498004, 27901495, 30157460]; bisphenol A [PMID 34186270]; bisphenol F [PMID 34186270]; caffeine [PMID 31195006, 35688186]; clozapine [PMID 34122009]; coumarin [PMID 35688186]; cyclosporin A [PMID 20106945, 25562108]; doxorubicin [PMID 29385562, 29803840]; enzyme inhibitor [PMID 23301498]; gallic acid [PMID 34408198]; hydralazine [PMID 17183730]; isobutanol [PMID 29432896]; ivermectin [PMID 32959892]; lead(0) [PMID 28903495]; lead(II) chloride [PMID 24419708].
EEF1D is affected by ozone [PMID 32699268, 32845096, 35430440]; paracetamol [PMID 22230336, 33387578]; perfluorohexanesulfonic acid [PMID 25812627]; perfluorononanoic acid [PMID 25812627]; perfluorooctane-1-sulfonic acid [PMID 25812627]; perfluorooctanoic acid [PMID 25812627]; phenobarbital [PMID 35881160]; polychlorobiphenyl [PMID 21334430]; ribonucleotide; sodium arsenite [PMID 30528433]; urethane [PMID 28818685]; valproic acid [PMID 17183730, 23179753, 29154799]; volatile organic compound [PMID 32699268].